One subsystem of iEC1349_Crooks, a genome-scale metabolic model of Escherichia coli ATCC 8739: 227 reactions and 179 genes (part 2 of 2).
The model file names no subsystems; reactions are grouped by the subsystem or pathway that their identifiers have in BiGG, VMH, KEGG or MetaCyc, so a group may be only a fragment of its pathway.

112. Hydroxymethylbilane synthase, EC 2.5.1.61, 4.3.1.8
   H2O + 4 Porphobilinogen → Hydroxymethylbilane + 4 Ammonium  (cytosol)
   Genes: ECOLC_RS22660
   Rhea 13187, 13186; KEGG R00084; MetaNetX MNXR100658

113. Uroporphyrinogen-III synthase, EC 4.2.1.75
   Hydroxymethylbilane → H2O + Uroporphyrinogen III  (cytosol)
   Genes: ECOLC_RS22665
   Rhea 18966, 18968; KEGG R03165; MetaNetX MNXR105139

114. Uroporphyrinogen methyltransferase, EC 2.1.1.107
   2 S-Adenosyl-L-methionine + Uroporphyrinogen III → 2 S-Adenosyl-L-homocysteine + Dihydrosirohydrochlorin + H+  (cytosol)
   Genes: ECOLC_RS22670 or ECOLC_RS01825
   Rhea 32462, 32461; KEGG R03194; MetaNetX MNXR105137

115. Sirohydrochlorin dehydrogenase (NAD), EC 1.3.1.76
   Dihydrosirohydrochlorin + NAD+ → H+ + NADH + Sirohydrochlorin  (cytosol)
   Genes: ECOLC_RS01825
   Rhea 15613, 15614; KEGG R03947; MetaNetX MNXR104373

116. Uroporphyrinogen decarboxylase (uroporphyrinogen III), EC 4.1.1.37
   4 H+ + Uroporphyrinogen III → 4 CO2 + Coproporphyrinogen III  (cytosol)
   Genes: ECOLC_RS21665
   Rhea 19868, 19865; KEGG R03197; MetaNetX MNXR105140

117. Coproporphyrinogen oxidase (O2 required), EC 1.3.3.3
   Coproporphyrinogen III + 2 H+ + O2 → 2 CO2 + 2 H2O + Protoporphyrinogen IX  (cytosol)
   Genes: ECOLC_RS06665
   Rhea 18257, 18258; KEGG R03220; MetaNetX MNXR96880

118. Protoporphyrinogen oxidase (anaerobic), EC 1.3.3.4
   3 Fumarate + Protoporphyrinogen IX → Protoporphyrin + 3 Succinate  (cytosol)
   Genes: hemG [ECOLC_RS22445]
   MetaNetX MNXR103130

119. Protoporphyrinogen oxidase (aerobic), EC 1.3.3.4
   1.5 O2 + Protoporphyrinogen IX → 3 H2O + Protoporphyrin  (cytosol)
   Genes: hemG [ECOLC_RS22445]
   MetaNetX MNXR103128

120. Oxygen Independent coproporphyrinogen-III oxidase, EC 1.3.98.3, 1.3.99.22
   2 S-Adenosyl-L-methionine + Coproporphyrinogen III → 2 CO2 + 2 5'-Deoxyadenosine + 2 L-Methionine + Protoporphyrinogen IX  (cytosol)
   Genes: ECOLC_RS22360
   Rhea 15425, 15427; KEGG R06895; MetaNetX MNXR96881

121. O-Phospho-4-hydroxy-L-threonine:2-oxoglutarate aminotransferase, EC 2.6.1.52
   L-Glutamate + 2-Oxo-3-hydroxy-4-phosphobutanoate ⇌ 2-Oxoglutarate + O-Phospho-4-hydroxy-L-threonine  (cytosol)
   Genes: ECOLC_RS14445
   Rhea 16576, 16575; KEGG R05085; MetaNetX MNXR102169

122. 2-succinyl-5-enolpyruvyl-6-hydroxy-3-cyclohexene-1-carboxylate synthase, EC 2.2.1.9
   2-Oxoglutarate + H+ + Isochorismate → 2-succinyl-5-enolpyruvyl-6-hydroxy-3-cyclohexene-1-carboxylate + CO2  (cytosol)
   Genes: ECOLC_RS07425
   Rhea 25593, 25596; KEGG R08165; MetaNetX MNXR104329

123. 2-succinyl-6-hydroxy-2,4-cyclohexadiene 1-carboxylate synthase, EC 4.2.99.20
   2-succinyl-5-enolpyruvyl-6-hydroxy-3-cyclohexene-1-carboxylate → 2-Succinyl-6-hydroxy-2,4-cyclohexadiene-1-carboxylate + Pyruvate  (cytosol)
   Genes: ECOLC_RS07430
   Rhea 25598, 25600; KEGG R08166; MetaNetX MNXR111742

124. 4-Hydroxy-L-threonine synthase, EC 4.2.3.1
   H2O + O-Phospho-4-hydroxy-L-threonine → 4-Hydroxy-L-threonine + Phosphate  (cytosol)
   Genes: ECOLC_RS19605
   Rhea 30659, 30662; KEGG R05086; MetaNetX MNXR95024

125. 4-amino-2-methyl-5-phosphomethylpyrimidine synthetase
   5-amino-1-(5-phospho-D-ribosyl)imidazole + H2O + NAD+ → 4-Amino-2-methyl-5-phosphomethylpyrimidine + 2 Formate + 3 H+ + NADH  (cytosol)
   Genes: ECOLC_RS21680
   MetaNetX MNXR142626

126. Phosphomethylpyrimidine kinase, EC 2.7.4.7
   4-Amino-2-methyl-5-phosphomethylpyrimidine + ATP → 2-Methyl-4-amino-5-hydroxymethylpyrimidine diphosphate + ADP  (cytosol)
   Genes: ECOLC_RS08265
   MetaNetX MNXR143305

127. 2-Methyl-4-amino-5-hydroxymethylpyrimidine diphosphatase
   2-Methyl-4-amino-5-hydroxymethylpyrimidine diphosphate + H2O → 4-Amino-2-methyl-5-phosphomethylpyrimidine + H+ + Phosphate  (cytosol)
   Genes: ECOLC_RS17035 or ECOLC_RS13255
   MetaNetX MNXR142616

128. Biotin sulfoxide reductase
   D-biotin d-sulfoxide + H+ + NADH → Biotin + H2O + NAD+  (cytosol)
   Genes: ECOLC_RS00855
   Rhea 30534, 30532; MetaNetX MNXR96325

129. Biotin sulfoxide reductase, EC 1.-.-.-
   D-biotin d-sulfoxide + H+ + NADPH → Biotin + H2O + NADP+  (cytosol)
   Genes: ECOLC_RS00855
   Rhea 30538, 30537; KEGG R10127; MetaNetX MNXR96326

130. Cob(I)alamin adenosyltransferase, EC 2.5.1.17
   ATP + Cob(I)alamin + H+ ⇌ Adenosylcobalamin + Inorganic triphosphate  (cytosol)
   Genes: ECOLC_RS12640
   KEGG R01492; MetaNetX MNXR96476

131. Cobinamide adenyltransferase, EC 2.5.1.17
   ATP + Cobinamide + H+ ⇌ Adenosyl cobinamide + Inorganic triphosphate  (cytosol)
   Genes: ECOLC_RS12640
   MetaNetX MNXR96465

132. Adenosyl cobinamide kinase, EC 2.7.1.156
   Adenosyl cobinamide + ATP → Adenosyl cobinamide phosphate + ADP + H+  (cytosol)
   Genes: ECOLC_RS08735
   KEGG R05221; MetaNetX MNXR95465

133. Adenosyl cobinamide phosphate guanyltransferase, EC 2.7.7.62
   Adenosyl cobinamide phosphate + GTP + H+ → Adenosine-GDP-cobinamide + Diphosphate  (cytosol)
   Genes: ECOLC_RS08735
   Rhea 22712, 22715; KEGG R05222; MetaNetX MNXR95216

134. Adenosylcobalamin 5'-phosphate synthase, EC 2.7.8.26
   Adenosine-GDP-cobinamide + N1-(alpha-D-ribosyl)-5,6-dimethylbenzimidazole → Adenosylcobalamin + GMP + H+  (cytosol)
   Genes: ECOLC_RS08740
   KEGG R05223; MetaNetX MNXR95469

135. Cyclic pyranopterin monophosphate synthase, EC 4.1.99.18
   GTP + H2O → Cyclic pyranopterin monophosphate + Diphosphate  (cytosol)
   Genes: moaA [ECOLC_RS15350] and ECOLC_RS15340
   MetaNetX MNXR142714

136. Aspartate 1-decarboxylase, EC 4.1.1.15, 4.1.1.11
   L-Aspartate + H+ → Beta-Alanine + CO2  (cytosol)
   Genes: ECOLC_RS18950
   Rhea 19500, 19499; KEGG R00489; MetaNetX MNXR96077

137. Pantothenate synthase, EC 6.3.2.1
   Beta-Alanine + ATP + (R)-Pantoate → AMP + H+ + (R)-Pantothenate + Diphosphate  (cytosol)
   Genes: ECOLC_RS18940
   Rhea 10914, 10913; KEGG R02473; MetaNetX MNXR102345

138. Pantothenate kinase, EC 2.7.1.33
   ATP + (R)-Pantothenate → D-4'-Phosphopantothenate + ADP + H+  (cytosol)
   Genes: ECOLC_RS21780
   Rhea 16376, 16375; KEGG R03018; MetaNetX MNXR103050

139. Phosphopantothenate-cysteine ligase, EC 6.3.2.5
   D-4'-Phosphopantothenate + CTP + L-Cysteine → N-((R)-4-Phosphopantothenoyl)-L-cysteine + CMP + H+ + Diphosphate  (cytosol)
   Genes: ECOLC_RS00390
   Rhea 19399, 19400; KEGG R04231; MetaNetX MNXR103119

140. Phosphopantothenoylcysteine decarboxylase, EC 4.1.1.36
   N-((R)-4-Phosphopantothenoyl)-L-cysteine + H+ → CO2 + Pantetheine 4'-phosphate  (cytosol)
   Genes: ECOLC_RS00390
   Rhea 16793, 16796; KEGG R03269; MetaNetX MNXR103098

141. Pantetheine-phosphate adenylyltransferase, EC 2.7.7.3
   ATP + H+ + Pantetheine 4'-phosphate → Dephospho-CoA + Diphosphate  (cytosol)
   Genes: ECOLC_RS00415
   Rhea 19803, 19802; KEGG R03035; MetaNetX MNXR95892

142. Dephospho-CoA kinase, EC 2.7.1.24
   ATP + Dephospho-CoA → ADP + CoA + H+  (cytosol)
   Genes: ECOLC_RS19090
   Rhea 18248, 18245; KEGG R00130; MetaNetX MNXR97762

143. Triphosphoribosyl-dephospho-CoA synthase, EC 2.4.2.52
   ATP + Dephospho-CoA → 2'-(5''-triphosphoribosyl)-3'-dephospho-CoA + Adenine  (cytosol)
   Genes: citG [ECOLC_RS16315]
   Rhea 15119, 15117; KEGG R09675; MetaNetX MNXR104920

144. L-aspartate oxidase
   L-Aspartate + Ubiquinone-8 → H+ + Iminoaspartate + Ubiquinol-8  (cytosol)
   Genes: ECOLC_RS05930
   Rhea 28685, 28686; MetaNetX MNXR96091

145. Quinolinate synthase, EC 2.5.1.72
   Dihydroxyacetone phosphate + Iminoaspartate → 2 H2O + Phosphate + Quinolinate  (cytosol)
   Genes: ECOLC_RS15610
   Rhea 25889, 25891; KEGG R04292; MetaNetX MNXR103400

146. Nicotinate-nucleotide diphosphorylase (carboxylating), EC 2.4.2.19
   2 H+ + 5-Phospho-alpha-D-ribose 1-diphosphate + Quinolinate → CO2 + Nicotinate D-ribonucleotide + Diphosphate  (cytosol)
   Genes: ECOLC_RS19060
   Rhea 12735, 12733; KEGG R03348; MetaNetX MNXR101980

147. Nicotinate-nucleotide dimethylbenzimidazole phosphoribosyltransferase, EC 2.4.2.21
   5,6-Dimethylbenzimidazole + Nicotinate D-ribonucleotide → N1-(5-Phospho-alpha-D-ribosyl)-5,6-dimethylbenzimidazole + H+ + Nicotinate  (cytosol)
   Genes: ECOLC_RS08745
   Rhea 11196, 11197; KEGG R04148; MetaNetX MNXR101979

148. Alpha-ribazole 5-phosphate phosphatase, EC 3.1.3.73
   N1-(5-Phospho-alpha-D-ribosyl)-5,6-dimethylbenzimidazole + H2O → Phosphate + N1-(alpha-D-ribosyl)-5,6-dimethylbenzimidazole  (cytosol)
   Genes: ECOLC_RS16190
   Rhea 24457, 24456; KEGG R04594; MetaNetX MNXR104116

149. Nicotinic acid mononucleotide pyrophosphorylase, EC 6.3.4.21
   ATP + H2O + Nicotinate + 5-Phospho-alpha-D-ribose 1-diphosphate → ADP + Nicotinate D-ribonucleotide + Phosphate + Diphosphate  (cytosol)
   Genes: ECOLC_RS14320
   Rhea 36164, 36163; KEGG R01724; MetaNetX MNXR101909

150. L-aspartate oxidase
   L-Aspartate + Menaquinone 8 → H+ + Iminoaspartate + Menaquinol 8  (cytosol)
   Genes: ECOLC_RS05930
   Rhea 29192, 29193; MetaNetX MNXR96092

151. L-aspartate oxidase, EC 1.5.99
   L-Aspartate + Fumarate → H+ + Iminoaspartate + Succinate  (cytosol)
   Genes: ECOLC_RS05930
   Rhea 30043, 30045; MetaNetX MNXR96093

152. L-aspartate oxidase, EC 1.4.3.16
   L-Aspartate + O2 → Hydrogen peroxide + H+ + Iminoaspartate  (cytosol)
   Genes: ECOLC_RS05930
   Rhea 25879, 25878; KEGG R00481; MetaNetX MNXR96094

153. 2,3-dihydroxybenzoylserine hydrolase
   2,3-dihydroxybenzoylserine + H2O → 2,3-Dihydroxybenzoate + L-Serine  (cytosol)
   MetaNetX MNXR97370

154. 2,3-dihydro-2,3-dihydroxybenzoate dehydrogenase, EC 1.3.1.28
   2,3-Dihydro-2,3-dihydroxybenzoate + NAD+ ⇌ 2,3-Dihydroxybenzoate + H+ + NADH  (cytosol)
   Genes: ECOLC_RS16405
   Rhea 23826, 23827; KEGG R01505; MetaNetX MNXR97368

155. 2,3-dihydroxybenzoate adenylate synthase, EC 2.7.7.58
   2,3-Dihydroxybenzoate + ATP + H+ → (2,3-Dihydroxybenzoyl)adenylate + Diphosphate  (cytosol)
   Genes: entE [ECOLC_RS16415]
   Rhea 20231, 20229; KEGG R01504; MetaNetX MNXR97369

156. Enterochelin synthase
   3 (2,3-Dihydroxybenzoyl)adenylate + 3 L-seryl-AMP → 6 AMP + Enterochelin + 9 H+  (cytosol)
   Genes: ECOLC_RS16475
   Rhea 28566, 28569; MetaNetX MNXR97933

157. (L-seryl)adenylate synthase
   ATP + H+ + L-Serine ⇌ Diphosphate + L-seryl-AMP  (cytosol)
   Genes: entF [ECOLC_RS16455]
   Rhea 28571, 28573; MetaNetX MNXR104332

158. 3,4-Dihydroxy-2-butanone-4-phosphate synthase, EC 4.1.99.12
   D-Ribulose 5-phosphate → 3,4-dihydroxy-2-butanone 4-phosphate + Formate + H+  (cytosol)
   Genes: ECOLC_RS03485
   KEGG R07281; MetaNetX MNXR97178

159. Riboflavin synthase, EC 2.5.1.9, 2.5.1.78
   4-(1-D-Ribitylamino)-5-aminouracil + 3,4-dihydroxy-2-butanone 4-phosphate → 6,7-Dimethyl-8-(1-D-ribityl)lumazine + 2 H2O + Phosphate  (cytosol)
   Genes: ECOLC_RS10575
   KEGG R04457; MetaNetX MNXR97501

160. Riboflavin synthase, EC 2.5.1.9
   2 6,7-Dimethyl-8-(1-D-ribityl)lumazine → 4-(1-D-Ribitylamino)-5-aminouracil + Riboflavin  (cytosol)
   Genes: ECOLC_RS17290
   Rhea 20773, 20774; KEGG R00066; MetaNetX MNXR103430

161. Flavin reductase, EC 1.5.1.41, 1.5.1.30
   H+ + NADPH + Riboflavin → NADP+ + Reduced riboflavin  (cytosol)
   Genes: ECOLC_RS22475 or (ECOLC_RS05070 and ECOLC_RS05065)
   Rhea 19378, 19379; KEGG R05707; MetaNetX MNXR99601

162. Flavin reductase (NAD), EC 1.5.1.41, 1.5.1.36
   H+ + NADH + Riboflavin → NAD+ + Reduced riboflavin  (cytosol)
   Genes: ECOLC_RS22475
   Rhea 31458, 31457; KEGG R09750; MetaNetX MNXR99602

163. Riboflavin kinase, EC 2.7.1.26
   ATP + Riboflavin → ADP + FMN + H+  (cytosol)
   Genes: ECOLC_RS19490
   Rhea 14360, 14359; KEGG R00549; MetaNetX MNXR103429

164. FMN reductase, EC 1.5.1.41, 1.5.1.42, 1.5.1.36, 1.5.1.39, 1.5.1.-
   FMN + H+ + NADH → Reduced FMN + NAD+  (cytosol)
   Genes: ECOLC_RS14290 or ECOLC_RS22475
   Rhea 21620, 21622; KEGG R05705; MetaNetX MNXR99607

165. FMN adenylyltransferase, EC 2.7.7.2
   ATP + FMN + H+ → FAD + Diphosphate  (cytosol)
   Genes: ECOLC_RS19490
   Rhea 17239, 17240; KEGG R00161; MetaNetX MNXR95501

166. FMN reductase, EC 1.5.1.38, 1.5.1.39, 1.5.1.-
   FMN + H+ + NADPH → Reduced FMN + NADP+  (cytosol)
   Genes: ECOLC_RS22475 or ECOLC_RS14290 or (ECOLC_RS05070 and ECOLC_RS05065)
   Rhea 21625, 50759; KEGG R05706; MetaNetX MNXR99597

167. 1-Deoxy-D-xylulose kinase, EC 2.7.1
   ATP + 1-deoxy-D-xylulose → ADP + 1-deoxy-D-xylulose 5-phosphate + H+  (cytosol)
   Genes: ECOLC_RS00780
   Rhea 27991, 27990; MetaNetX MNXR97832

168. Erythrose 4-phosphate dehydrogenase, EC 1.2.1.72
   D-Erythrose 4-phosphate + H2O + NAD+ ⇌ 4-Phospho-D-erythronate + 2 H+ + NADH  (cytosol)
   Genes: ECOLC_RS04175 or ECOLC_RS09965
   Rhea 12058, 12057; KEGG R01825; MetaNetX MNXR97842

169. Erythronate 4-phosphate (4per) dehydrogenase, EC 1.1.1.290
   4-Phospho-D-erythronate + NAD+ ⇌ H+ + NADH + 2-Oxo-3-hydroxy-4-phosphobutanoate  (cytosol)
   Genes: ECOLC_RS07160
   Rhea 18831, 18830; KEGG R04210; MetaNetX MNXR102495

170. FAD reductase, EC 1.5.1.37, 1.5.1.36, 1.5.1.45
   FAD + H+ + NADH → FADH2 + NAD+  (cytosol)
   Genes: ECOLC_RS22475
   Rhea 30150, 30149; KEGG R09748; MetaNetX MNXR99215

171. FAD reductase, EC 1.5.1.45, 1.5.1.30
   FAD + H+ + NADPH → FADH2 + NADP+  (cytosol)
   Genes: ECOLC_RS05070 and ECOLC_RS05065
   Rhea 30154, 30151; KEGG R09520; MetaNetX MNXR99216

172. GDP diphosphokinase, EC 2.7.6.5
   ATP + GDP → AMP + H+ + Guanosine 3',5'-bis(diphosphate)  (cytosol)
   Genes: ECOLC_RS04965 or ECOLC_RS00335
   Rhea 28098, 28101; MetaNetX MNXR100088

173. Guanosine-3',5'-bis(diphosphate) 3'-diphosphatase, EC 3.1.7.2
   H2O + Guanosine 3',5'-bis(diphosphate) → GDP + Diphosphate  (cytosol)
   Genes: ECOLC_RS00335
   Rhea 14254, 14255; KEGG R00336; MetaNetX MNXR103109

174. GTP diphosphokinase, EC 2.7.6.5
   ATP + GTP → AMP + Guanosine 3'-diphosphate 5'-triphosphate + H+  (cytosol)
   Genes: ECOLC_RS04965
   Rhea 22091, 22089; KEGG R00429; MetaNetX MNXR100457

175. Guanosine 3'-diphosphate 5'-triphosphate 3'-diphosphatase, EC 3.1.7.2
   Guanosine 3'-diphosphate 5'-triphosphate + H2O → GTP + Diphosphate  (cytosol)
   Genes: ECOLC_RS00335
   Rhea 33058, 33057; MetaNetX MNXR100094

176. Guanosine-5'-triphosphate,3'-diphosphate diphosphatase, EC 3.6.1.40, 3.6.1.11
   Guanosine 3'-diphosphate 5'-triphosphate + H2O → H+ + Phosphate + Guanosine 3',5'-bis(diphosphate)  (cytosol)
   Genes: ECOLC_RS22800
   Rhea 13074, 13073; KEGG R03409; MetaNetX MNXR100099

177. Glutathione hydralase (periplasmic), EC 3.4.19.13
   Reduced glutathione + H2O → Cys Gly + L-Glutamate  (periplasm)
   Genes: ECOLC_RS01435
   Rhea 28809, 28808; KEGG R00494; MetaNetX MNXR100136

178. GTP cyclohydrolase I, EC 3.5.4.16
   GTP + H2O → 2-Amino-4-hydroxy-6-(erythro-1,2,3-trihydroxypropyl)dihydropteridine triphosphate + Formate + H+  (cytosol)
   Genes: ECOLC_RS08005
   Rhea 17476, 17473; KEGG R00424; MetaNetX MNXR100453

179. 6-carboxy-5,6,7,8-tetrahydropterin synthase, EC 4.1.2.50
   2-Amino-4-hydroxy-6-(erythro-1,2,3-trihydroxypropyl)dihydropteridine triphosphate + H2O → Acetaldehyde + 6-carboxy-5,6,7,8-tetrahydropterin + H+ + Inorganic triphosphate  (cytosol)
   Genes: ECOLC_RS05060
   Rhea 27969, 27968; KEGG R09959; MetaNetX MNXR95095

180. 7-deaza-7-carboxyguanine synthase, EC 4.3.99.3
   6-carboxy-5,6,7,8-tetrahydropterin + H+ → 7-deaza-7-carboxyguanine + Ammonium  (cytosol)
   Rhea 27974, 27976; KEGG R10002; MetaNetX MNXR96522

181. 7-cyano-7-carbaguanine synthase, EC 6.3.4.20
   ATP + 7-deaza-7-carboxyguanine + Ammonium → ADP + H2O + H+ + Phosphate + 7-cyano-7-carbaguanine  (cytosol)
   Genes: ECOLC_RS17140
   Rhea 27985, 27984; KEGG R09978; MetaNetX MNXR96492

182. 7-cyano-7-deazaguanine reductase, EC 1.7.1.13
   3 H+ + 2 NADPH + 7-cyano-7-carbaguanine → 2 NADP+ + 7-aminomethyl-7-deazaguanine  (cytosol)
   Genes: ECOLC_RS04910
   Rhea 13410, 13411; KEGG R07605; MetaNetX MNXR96521

183. Dihydroneopterin triphosphate 2'-epimerase, EC 5.1.99.
   2-Amino-4-hydroxy-6-(erythro-1,2,3-trihydroxypropyl)dihydropteridine triphosphate ⇌ Dihydromonapterin-triphosphate  (cytosol)
   Genes: ECOLC_RS07245
   MetaNetX MNXR142300

184. Dihydroneopterin triphosphate pyrophosphatase, EC 3.6.1.67
   2-Amino-4-hydroxy-6-(erythro-1,2,3-trihydroxypropyl)dihydropteridine triphosphate + H2O → Dihydroneopterin monophosphate + H+ + Diphosphate  (cytosol)
   Genes: ECOLC_RS19110 or ECOLC_RS09485
   Rhea 25302, 25305; KEGG R04638; MetaNetX MNXR97680

185. Dihydroneopterin monophosphate dephosphorylase, EC 3.6.1.-
   Dihydroneopterin monophosphate + H2O → Dihydroneopterin + Phosphate  (cytosol)
   Rhea 25308, 25309; KEGG R04621; MetaNetX MNXR126238

186. Dihydroneopterin epimerase
   Dihydroneopterin ⇌ Dihydromonapterin  (cytosol)
   Genes: folB [ECOLC_RS03395]
   MetaNetX MNXR138236

187. Dihydromonapterin reductase
   Dihydromonapterin + H+ + NADPH → NADP+ + Tetrahydromonapterin  (cytosol)
   Genes: ECOLC_RS10870
   MetaNetX MNXR97405

188. Dihydroneopterin aldolase reversible, EC 4.1.2.25
   Dihydroneopterin ⇌ 6-hydroxymethyl dihydropterin + Glycolaldehyde  (cytosol)
   Genes: folB [ECOLC_RS03395]
   Rhea 10541, 10540; KEGG R03504; MetaNetX MNXR125603

189. 6-hydroxymethyl-dihydropterin pyrophosphokinase, EC 2.7.6.3
   6-hydroxymethyl dihydropterin + ATP → 6-hydroxymethyl-dihydropterin pyrophosphate + AMP + H+  (cytosol)
   Genes: ECOLC_RS18895
   Rhea 11413, 11412; KEGG R03503; MetaNetX MNXR100694

190. Dihydroneopterin aldolase reversible, EC 4.1.2.25
   Dihydroneopterin → 6-hydroxymethyl dihydropterin + Glycolaldehyde  (cytosol)
   Genes: folB [ECOLC_RS03395]
   Rhea 10541, 10540; KEGG R03504; MetaNetX MNXR125603

191. GTP cyclohydrolase II (25drapp), EC 3.5.4.25
   GTP + 3 H2O → 2,5-Diamino-6-(ribosylamino)-4-(3H)-pyrimidinone 5'-phosphate + Formate + 2 H+ + Diphosphate  (cytosol)
   Genes: ECOLC_RS12580
   Rhea 23707, 23705; KEGG R00425; MetaNetX MNXR100455

192. Diaminohydroxyphosphoribosylaminopryrimidine deaminase (25drapp), EC 3.5.4.26
   2,5-Diamino-6-(ribosylamino)-4-(3H)-pyrimidinone 5'-phosphate + H2O + H+ → 5-Amino-6-(5'-phosphoribosylamino)uracil + Ammonium  (cytosol)
   Genes: ECOLC_RS17295
   Rhea 21871, 21869; KEGG R03459; MetaNetX MNXR97435

193. 5-amino-6-(5-phosphoribosylamino)uracil reductase, EC 1.1.1.193
   5-Amino-6-(5'-phosphoribosylamino)uracil + H+ + NADPH → 5-Amino-6-(5'-phosphoribitylamino)uracil + NADP+  (cytosol)
   Genes: ECOLC_RS17295
   Rhea 17848, 17846; KEGG R03458; MetaNetX MNXR95898

194. Pyrimidine phosphatase, EC 3.1.3.104, 3.1.3.-
   5-Amino-6-(5'-phosphoribitylamino)uracil + H2O → 4-(1-D-Ribitylamino)-5-aminouracil + Phosphate  (cytosol)
   Rhea 25197, 25200; KEGG R07280; MetaNetX MNXR96145

195. Hydroxyethylthiazole kinase, EC 2.7.1.50
   4-Methyl-5-(2-hydroxyethyl)-thiazole + ATP → 4-Methyl-5-(2-phosphoethyl)-thiazole + ADP + H+  (cytosol)
   Genes: ECOLC_RS08260
   Rhea 24213, 24215; KEGG R04448; MetaNetX MNXR100611

196. Hydroxymethylpyrimidine kinase (ATP), EC 2.7.1.49
   4-Amino-5-hydroxymethyl-2-methylpyrimidine + ATP → 4-Amino-2-methyl-5-phosphomethylpyrimidine + ADP + H+  (cytosol)
   Genes: ECOLC_RS08265 or pdxK [ECOLC_RS06755]
   MetaNetX MNXR143164

197. Isochorismate synthase, EC 5.4.4.2
   Chorismate ⇌ Isochorismate  (cytosol)
   Genes: ECOLC_RS07420
   Rhea 18986, 18985; KEGG R01717; MetaNetX MNXR100784

198. Isochorismatase, EC 3.3.2.1
   H2O + Isochorismate → 2,3-Dihydro-2,3-dihydroxybenzoate + Pyruvate  (cytosol)
   Genes: ECOLC_RS16410
   Rhea 11112, 11115; KEGG R03037; MetaNetX MNXR100785

199. Isochorismate synthase, EC 5.4.4.2
   Chorismate → Isochorismate  (cytosol)
   Genes: ECOLC_RS16420
   Rhea 18986, 18985; KEGG R01717; MetaNetX MNXR100784

200. Malonyl-CoA methyltransferase
   S-Adenosyl-L-methionine + Malonyl CoA → S-Adenosyl-L-homocysteine + Malonyl-CoA methyl ester  (cytosol)
   Genes: ECOLC_RS15375
   Rhea 34900, 34899; MetaNetX MNXR101337

201. 3-Oxo-glutaryl-[ACP] methyl ester synthase
   H+ + Malonyl-[acyl-carrier protein] + Malonyl-CoA methyl ester → CO2 + CoA + 3-Oxo-glutaryl-[acyl-carrier protein] methyl ester  (cytosol)
   Genes: ECOLC_RS13465
   MetaNetX MNXR102161

202. 3-Oxo-glutaryl-[ACP] methyl ester reductase
   H+ + NADPH + 3-Oxo-glutaryl-[acyl-carrier protein] methyl ester → 3-Hydroxyglutaryl-[acyl-carrier protein] methyl ester + NADP+  (cytosol)
   Genes: fabG [ECOLC_RS13455]
   MetaNetX MNXR102160

203. 3-Oxo-glutaryl-[ACP] methyl ester dehydratase, EC 4.2.1.59
   3-Hydroxyglutaryl-[acyl-carrier protein] methyl ester → Enoylglutaryl-[acyl-carrier protein] methyl ester + H2O  (cytosol)
   Genes: ECOLC_RS18705
   KEGG R10117; MetaNetX MNXR102159

204. Enoylglutaryl-[ACP] methyl ester reductase, EC 1.3.1.10
   Enoylglutaryl-[acyl-carrier protein] methyl ester + H+ + NADPH → Glutaryl-[acyl-carrier protein] methyl ester + NADP+  (cytosol)
   Genes: ECOLC_RS12515
   KEGG R10118; MetaNetX MNXR97906

205. 3-Oxo-pimeloyl-[ACP] methyl ester synthase
   Glutaryl-[acyl-carrier protein] methyl ester + H+ + Malonyl-[acyl-carrier protein] → Acyl carrier protein + CO2 + 3-Oxo-pimeloyl-[acyl-carrier protein] methyl ester  (cytosol)
   Genes: ECOLC_RS07145
   MetaNetX MNXR102208

206. 3-Oxo-pimeloyl-[ACP] methyl ester reductase
   H+ + NADPH + 3-Oxo-pimeloyl-[acyl-carrier protein] methyl ester → 3-Hydroxypimeloyl-[acyl-carrier protein] methyl ester + NADP+  (cytosol)
   Genes: fabG [ECOLC_RS13455]
   MetaNetX MNXR102207

207. 3-Oxo-pimeloyl-[ACP] methyl ester dehydratase, EC 4.2.1.59
   3-Hydroxypimeloyl-[acyl-carrier protein] methyl ester → Enoylpimeloyl-[acyl-carrier protein] methyl ester + H2O  (cytosol)
   Genes: ECOLC_RS18705
   KEGG R10121; MetaNetX MNXR102206

208. Enoylpimeloyl-[ACP] methyl ester reductase, EC 1.3.1.10
   Enoylpimeloyl-[acyl-carrier protein] methyl ester + H+ + NADPH → NADP+ + Pimeloyl-[acyl-carrier protein] methyl ester  (cytosol)
   Genes: ECOLC_RS12515
   KEGG R10122; MetaNetX MNXR97945

209. Pimeloyl-[ACP] methyl ester esterase, EC 3.1.1.85
   H2O + Pimeloyl-[acyl-carrier protein] methyl ester → Methanol + Pimeloyl-[acyl-carrier protein]  (cytosol)
   Genes: ECOLC_RS01605
   KEGG R09725; MetaNetX MNXR103041

210. NAD nucleosidase, EC 3.5.1.-, 3.2.2.5, 3.2.2.6
   H2O + NAD+ → ADPribose + H+ + Nicotinamide  (cytosol)
   Rhea 16304, 16302; KEGG R00102; MetaNetX MNXR101888

211. Nicotinamidase, EC 3.5.1.19
   H2O + Nicotinamide → Nicotinate + Ammonium  (cytosol)
   Genes: ECOLC_RS10020
   Rhea 14545, 14547; KEGG R01268; MetaNetX MNXR101977

212. NADP phosphatase, EC 3.1.3.2, 3.1.3.-, 3.1.3.1
   H2O + NADP+ → NAD+ + Phosphate  (cytosol)
   Rhea 28050, 28052; KEGG R00118; MetaNetX MNXR101798

213. 3-methyl-2-oxobutanoate hydroxymethyltransferase, EC 2.1.2.11
   3-Methyl-2-oxobutanoate + H2O + 5,10-Methylenetetrahydrofolate → 2-Dehydropantoate + 5,6,7,8-Tetrahydrofolate  (cytosol)
   Genes: ECOLC_RS18935
   Rhea 11824, 11827; KEGG R01226; MetaNetX MNXR101702

214. 2-dehydropantoate 2-reductase, EC 1.1.1.169
   2-Dehydropantoate + H+ + NADPH → NADP+ + (R)-Pantoate  (cytosol)
   Genes: ECOLC_RS17240 or ECOLC_RS22820
   Rhea 16233, 16234; KEGG R02472; MetaNetX MNXR97779

215. NAD diphosphatase, EC 3.6.1.22, 3.6.1.9
   H2O + NAD+ → AMP + 2 H+ + NMN  (cytosol)
   Genes: nudC [ECOLC_RS21670] or ligA [ECOLC_RS06790]
   Rhea 11802, 11800; KEGG R00103; MetaNetX MNXR101861

216. Nicotinamide-nucleotide amidase, EC 3.5.1.42
   H2O + NMN → Ammonium + Nicotinate D-ribonucleotide  (cytosol)
   Rhea 12402, 12400; KEGG R02322; MetaNetX MNXR101969

217. NMN nucleosidase, EC 3.2.2.14
   H2O + NMN → H+ + Nicotinamide + Alpha-D-Ribose 5-phosphate  (cytosol)
   MetaNetX MNXR101971

218. Nicotinamide-nucleotide adenylyltransferase, EC 2.7.7.18, 2.7.7.1
   ATP + H+ + NMN → NAD+ + Diphosphate  (cytosol)
   Genes: ECOLC_RS19695 or ECOLC_RS16185
   Rhea 21361, 21362; KEGG R00137; MetaNetX MNXR95841

219. NAD kinase, EC 2.7.1.23
   ATP + NAD+ → ADP + H+ + NADP+  (cytosol)
   Genes: ppnK [ECOLC_RS05720]
   Rhea 18631, 18632; KEGG R00104; MetaNetX MNXR101882

220. NAD synthase (nh3), EC 6.3.5.1, 6.3.1.5
   ATP + Deamino-NAD+ + Ammonium → AMP + H+ + NAD+ + Diphosphate  (cytosol)
   Genes: ECOLC_RS10175
   Rhea 21188, 21190; KEGG R00189; MetaNetX MNXR101897

221. Octanoate non-lipoylated apo domain ligase
   ATP + H+ + Octanoate (n-C8:0) → AMP + Octanoate (protein bound) + Diphosphate  (cytosol)
   Genes: lplA [ECOLC_RS19715]
   MetaNetX MNXR102155

222. Thiamine kinase, EC 2.7.1.89
   ATP + Thiamin → ADP + H+ + Thiamin monophosphate  (cytosol)
   Genes: ECOLC_RS13390
   MetaNetX MNXR138875

223. Tyrosine lyase, EC 4.1.99.19
   S-Adenosyl-L-methionine + NADPH + L-Tyrosine → P-Cresol + 5'-Deoxyadenosine + Dehydroglycine + H+ + L-Methionine + NADP+  (cytosol)
   Genes: ECOLC_RS21700
   Rhea 26361, 26363; MetaNetX MNXR104993

224. Lipoyl(octanoyl) transferase
   H+ + Octanoyl-ACP (n-C8:0ACP) → Acyl carrier protein + Octanoate (protein bound)  (cytosol)
   Genes: ECOLC_RS16230
   MetaNetX MNXR101089

225. Lipoate-ATP adenylate transferase, EC 6.3.1.20, 2.7.7.63
   ATP + Lipoate → Lipoyl-AMP + Diphosphate  (cytosol)
   Genes: lplA [ECOLC_RS19715]
   Rhea 12914, 12915; KEGG R07770; MetaNetX MNXR101081

226. Lipoyl-adenylate protein ligase
   Lipoyl-AMP → AMP + Lipoate (protein bound)  (cytosol)
   Genes: lplA [ECOLC_RS19715]
   MetaNetX MNXR101080

227. Chorismate pyruvate lyase, EC 4.1.3.40
   Chorismate → 4-Hydroxybenzoate + Pyruvate  (cytosol)
   Genes: ECOLC_RS21440
   Rhea 16508, 16505; KEGG R01302; MetaNetX MNXR96711

Subsystem: Cofactor and Prosthetic Group Biosynthesis